Pathway figure: Major functions, interrelationships among thiol and non-thiol compounds, and their coordination with other defense system components in metal(loid)-exposed plants
Paper: Jacks of metal/metalloid chelation trade in plants—an overview. Naser A. Anjum, et al. Front Plant Sci. 2015;6:192. PMC4382971, F2

Caption: Schematic representation of major functions, interrelationships among thiol and non-thiol compounds, and their coordination with other defense system components in metal(loid)-exposed plants. As discussed in the text, plant responses to heavy metals include: (A) metal ion binding to the cell wall and root exudates; (B) reduction of metal influx across the plasma membrane; (C) membrane efflux pumping into the apoplast (ATP-binding-cassette (ABC) and P1B-ATPase transporter); (D) heavy metal (HM) chelation in the cytosol by ligands such as phytochelatins (PC), metallothioneins (MT), organic acids, and amino acids; (E) ROS defense mechanism [Antioxidant enzymes (SOD: superoxide dismutase, CAT: catalase, APX: ascorbate peroxidase, GPX: glutathione peroxidase, GSH: glutathione reduce and GSSG: glutathione oxidase)]; (F) hormone signaling pathway. (G) Transport and compartmentalization in the vacuole (ABC and P1B-ATPase transporter, NRAMP: natural resistance associated macrophage protein, CAX: cation/proton exchanger). Metal ions are shown as black dots.
